(3E)-4,8-dimethylnona-1,3,7-triene biosynthesis I

Organisms with evidence: Zea mays, Vitis vinifera, Arabidopsis thaliana, Cucumis sativus, Gossypium hirsutum, Malus domestica, Phaseolus lunatus, Populus tremula x Populus tremuloides, Populus trichocarpa x Populus deltoides, Zea mays
Source: PlantCyc 17.0

Reactions in order:
1. (2E,6E)-farnesyl pyrophosphate + H2O => (3S,6E)-nerolidol + pyrophosphate (EC 4.2.3.48; RXN-8616)
   enzyme: (3S,6E)-nerolidol synthase [Setaria italica], encoded by Seita.1G108500, Seita.1G108600
   enzyme: (3S)-nerolidol synthase [Selaginella moellendorffii], encoded by MTPSL22; evidence: PMID 22908266. Note: MTPSL22 is a member of a large family of terpene synthases in the basal non-vascular lycophyte Selaginella moellendorffii. Interestingly, this lycophyte has terpene synthases that resemble many of their plant counterparts, however it also has a number of proteins, including MTPSL22, with greater similarity to microbial terpene synthases. The activities of these microbial-type terpene synthase-like genes were analyzed using recombinant protein. MTPSL22 appears to produce (3S)-linalool and (3S,6E)-nerolidol as its major products. Both of these compounds have been identified in the set of volatiles emitted from Selaginella moellendorffii treated with the fungal elicitor alamethicin suggesting that they may play a role in plant defense.
   enzyme: (3S)-(E)-nerolidol synthase [Zea mays], gene not recorded; evidence: PMID 10805454. Note: An enzyme with (3S)-(E)-nerolidol synthase activity was isolated from a cell-free extract of two-week-old maize leaves that had been fed upon by larvae of Spodoptera littoralis (lepidopteran Egyptian cotton leafworm). The enzyme preparation is completely inactive in the absence of added divalent cations and the presence of 1mM EDTA. Activity is fully restored by the addition of Mg2+ to a saturating concentration of 1 mM. Mn2+ was about half as effective as Mg2+ at 1 mM, but inhibited the enzyme activity at higher concentrations. Other divalent cations (Ca2+, Zn2+, Ni2+, Cu2+, Co2+) were less effective. The Km value for Mg2+ is 125 μM. The enzyme does not catalyze the formation of linalool, therefore the maize nerolidol synthase appears to be relatively specific for its C15 substrate.
2. (3S,6E)-nerolidol + a reduced [NADPH-hemoprotein reductase] + dioxygen => (3E)-4,8-dimethylnona-1,3,7-triene + but-3-en-2-one + an oxidized [NADPH-hemoprotein reductase] + H2O (EC 1.14.14.59; RXN-11911)
   enzyme: DMNT synthase [Arabidopsis thaliana], encoded by CYP82G1 (AT3G25180); evidence: PMID 21088219, 11710601. Note: CYP82G1 is a member of the cytochrome p450 monooxygenase family of enzymes that appears to play an important role in volatile homoterpene production in Arabidopsis thaliana col, and more specifically, catalyzes the final step in the production of 4,8,12-trimethyl-1,3,7,11-tridecatetraene (TMTT) and (3E)-4,8-dimethylnona-1,3,7-triene (DMNT). The exact mechanism of enzyme action is still being investigated. It is possible that CYP82G1 may promote the direct transformation of (E,E)-geranyllinalool and (3R,6E)-nerolidol to TMTT and DMNT, respectively, with the concomittant release of but-1-en-3-one. But it is also possible that a two-step conversion occurs that includes the formation of intermediate compounds C18 (E,E)-farnesylacetone (from TMTT) and C13 (E)-geranylacetone (from DMNT). CYP82G1 appears to be relatively specific for these two substrates because enzyme assays performed in yeast with several different structural isomers and related compounds, such as (3R)-linalool did not lead to product formation. Both TMTT and DMNT have been implicated in plant defense and plant communication in a number of other species. Arabidopsis makes no, or only marginal levels of, DMNT in planta likely due to the apparent absence of a nerolidol synthase enzyme (see DMNT biosynthesis). However, TMTT is produced by Arabidopsis, particularly in some biotic stress situations. For example, leaf damage by the specialist herbivore pest Pieris rapae can lead to TMTT production which then attracts the parasitoid wasp Cotesia rubecula that feeds on P. rapae larvae to reduce the damage they inflict. This is consistent with the observation that CYP82G1 transcript levels are increased in inflorescences and leaves following insect feeding. In addition, there is evidence that transcript levels for CYP82G1 are elevated in response to a fungal elicitor and infection with Pseudomonas syringae pv. tomato str. DC3000. Several lines of evidence suggest that multiple layers of regulation contribute to the control of CYP82G1 and the biosynthesis of TMTT. For example, CYP82G1 has a high transcription coexpression coefficient with the upstream enzyme in the pathway, GES, CYP82G1 transcripts may be stabilized by elicitor treatment, and TMTT production depends, in an unknown way, on the jasmonate-signalling associated F-box protein COI1.
3. (2E,6E)-farnesyl pyrophosphate + H2O => (3R,6E)-nerolidol + pyrophosphate (EC 4.2.3.49; RXN-11575)
   enzyme: (3R)-(E)-nerolidol synthase [Zea mays], encoded by TPS1; evidence: PMID 12481088. Note: The TPS1 gene was isolated from a maize EST library based on sequence similarities with terpene synthases from other species. This gene was characterized by heterologous expression in Escherichia coli where it was shown to encode a terpene synthase. The bacterial extract containing the heterologous protein was incubated in the presence of geranyl diphosphate, (2E,6E)-farnesyl diphosphate and geranylgeranyl diphosphate. The enzyme did not accept geranylgeranyl diphosphate as substrate. In the presence of (2E,6E)-farnesyl diphosphate, the enzyme produces three acyclic sesquiterpenes: (2E,6E)-farnesol (45%), (3R,6E)-nerolidol (29%) and (E)-β-farnesene (26%). In the presence of geranyl diphosphate, the enzyme produces two acyclic monoterpenes: (3R)-linalool and geraniol. A chiral analysis of linalool showed that it was almost exclusively in its (3R)-enantiomeric form. Divalent cations are required for activity. Mg2+ and Mn2+ ions gave substantial activity (the highest activity was obtained with Mg2+ at 5 mM). The respective Km values for Mg2+ and Mn2+ are 470 and 26 μM.
4. H+ + (3R,6E)-nerolidol + NADPH + dioxygen => (3E)-4,8-dimethylnona-1,3,7-triene + but-3-en-2-one + NADP+ + 2 H2O (EC 1.14.13; RXN-8619)
   no enzyme is linked to this step in the database

Genes (5): Seita.1G108500, MTPSL22, Seita.1G108600, CYP82G1, TPS1

Identifier: PWY-5434
Pathway class: (3E)-4,8-dimethylnona-1,3,7-triene biosynthesis
Linked pathways: (2E,6E)-farnesyl pyrophosphate -> trans, trans-farnesyl pyrophosphate biosynthesis
Expected taxonomic range: Viridiplantae
References: PMID 15796607, 11607325, 12481088, 10805454, 14756770, 16580034, 10482672, 11607499, 21088219

Summary:
General Background The two acyclic homoterpenes (3E)-4,8-dimethylnona-1,3,7-triene (DMNT) and 4,8,12-trimethyl-1,3,7,11-tridecatetraene (TMTT) are widespread constituents of flower fragrances. These homoterpenes are released from the foliage of many plant species following herbivore damage. These compounds are part of the arsenal used in plant tritrophic 'indirect defense', which uses the volatile compounds to attract predators of the herbivores and help them locate their prey so that they do less damage to the host plants [PMID 10517823, 16723271]. It has been suggested that DMNT might be stored as a β-glucoside of its sesquiterpenoid precursor (3S,6E)-nerolidol and is cleaved by a β-glucosidase contained in the regurgitant of the feeding insect. DMNT would then be generated by an oxidative degradation as exemplified in this pathway. Synthesis of sesquiterpenes occurs in the cytosol, however, several studies have shown that the isoprene units of DMNT originate both from the cytosolic mevalonate pathway I and the plastidic methylerythritol phosphate pathway [PMID 15796607, 16580034]. About This Pathway The FPP isoprenoid precursor to this pathway is first acted on by a terpene synthase to form nerolidol. Two different enantiomers may be formed. Different plant species have been observed to contain one or both of these enantiomers (see refs in ) and plant enzymes that produce both the R-enantiomer [PMID 12481088] and the S-enantiomer [PMID 10805454, 10482672] have been experimentally identified. The next step in the pathway is an oxidative degradation. This was long hypothesized to occur through the activity of a cytochrome p450 monooxygenase, but experimental proof was lacking until an Arabidopsis p450 enzyme, CYP82G1, was discovered that can catalyze the formation of DMNT from (3S,6E)-nerolidol when expressed in yeast [PMID 21088219]. CYP82G1 is unlikely to perform this function in planta because Arabidopsis thaliana col does not appear to have a nerolidol synthase. However, several potential orthologs of this enzyme in DMNT-producing species may be good candidates to test for DMNT synthase activty. For example, poplar produces DMNT [PMID 14756770] and has a member of the CYP82 family of enzymes, CYP82L2 with 53% amino acid identity to CYP82G1[PMID 21088219]. Although CYP82G1 acted on the (3S,6E)-nerolidol and a number of other plant species, such as Phaseolus lunatus (lima bean), exclusively act on the S-enantiomer, a broad survey of plants revealed that there are examples of species where both enantiomers can be used. And a direct test revealed that the R-enantiomer can be taken up and used by maize to produce DMNT [PMID 12481088]. Although there is now firm evidence that a cytochrome p450 enzyme can catalyze the formation of DMNT the exact mechanism of enzyme action is still being investigated. For instance, it is possible that CYP82G1 may promote the direct transformation of (3S,6E)-nerolidol to DMNT with the concomittant release of but-1-en-3-one as depicted in this pathway diagram. However, this reaction is labeled a "hypothetical" because this has not been experimentally verified. Interestingly, the formation of but-1-en-3-one has not been detected in reactions using an analogous compound TMTT when CYP82G1 is expressed in yeast (see TMTT biosynthesis)[PMID 21088219]. The authors state that but-1-en-3-one may not be detected because of its high chemical reactivity. However, it is also possible that a two-step conversion may occur that includes the formation of intermediate C-13 compound (E)-geranylacetone. This compound has been detected to exist in numerous plant species such as apple and Eucalyptus falcata [PMID 20860027, 20658674]. Several researchers have examined this (3S,6E)-nerolidol to DMNT chemical conversion in different plants ( and see refs in [PMID 21088219]), but further work will be required to clarify the exact manner in which the final step of this pathway is executed.
